Caption: Chemical structures of some candidate non-marine natural products combating cancers through different mitochondria-related signaling pathway.
Paper: Marine Compounds, Mitochondria, and Malignancy: A Therapeutic Nexus. Sajad Fakhri, et al. Mar Drugs. 2022 Oct;20(10):625. PMC9604966, F3
Pathway figure: Marine Compounds, Mitochondria, and Malignancy: A Therapeutic Nexus
